MNXR154160: reaction in the MetaNetX namespace

Reaction: NADH + acetyl-CoA + H(+) + acetaldehyde = (S)-acetoin + CoA + NAD(+)
Mass and charge balanced.
Compounds:
- NADH (MNXM10; chebi:57945), C21H27N7O14P2, charge -2, SMILES NC(=O)C1=CN([C@@H]2O[C@H](COP(=O)([O-])OP(=O)([O-])OC[C@H]3O[C@@H](N4C=NC5=C4N=CN=C5N)[C@H](O)[C@@H]3O)[C@@H](O)[C@H]2O)C=CC1
- acetyl-CoA (MNXM1104266; chebi:57288), C23H34N7O17P3S, charge -4, SMILES CC(=O)SCCNC(=O)CCNC(=O)[C@H](O)C(C)(C)COP(=O)([O-])OP(=O)([O-])OC[C@H]1O[C@@H](N2C=NC3=C2N=CN=C3N)[C@H](O)[C@@H]1OP(=O)([O-])[O-]
- H(+) (MNXM1; mnx:PROTON), H, charge 1, SMILES [H+]
- acetaldehyde (MNXM75; chebi:15343), C2H4O, charge 0, SMILES CC=O
- (S)-acetoin (MNXM1137654; chebi:15687), C4H8O2, charge 0, SMILES CC(=O)[C@H](C)O
- CoA (MNXM727276; chebi:57287), C21H32N7O16P3S, charge -4, SMILES CC(C)(COP(=O)([O-])OP(=O)([O-])OC[C@H]1O[C@@H](N2C=NC3=C2N=CN=C3N)[C@H](O)[C@@H]1OP(=O)([O-])[O-])[C@@H](O)C(=O)NCCC(=O)NCCS
- NAD(+) (MNXM8; chebi:57540), C21H26N7O14P2, charge -1, SMILES NC(=O)C1=CC=C[N+]([C@@H]2O[C@H](COP(=O)([O-])OP(=O)([O-])OC[C@H]3O[C@@H](N4C=NC5=C4N=CN=C5N)[C@H](O)[C@@H]3O)[C@@H](O)[C@H]2O)=C1

The same reaction in each source database:
- BiGG AAAN: Coenzyme A + Nicotinamide adenine dinucleotide + S-acetoin = Acetaldehyde + Acetyl-CoA + H+ + Nicotinamide adenine dinucleotide - reduced
